S1pr2, sphingosine-1-phosphate receptor 2 (Mus musculus)
========================================================

Lipid-related gene in the LIPID MAPS Proteome Database (LMP001687). Gene ID 14739. UniProt P52592.

Synonyms: 1100001A16Rik; Edg5; Gpcr13; H218; LPb2; S1P2
Map Location: 9 A3 9 7.68 cM
Function: Receptor for the lysosphingolipid sphingosine 1- phosphate (S1P). S1P is a bioactive lysophospholipid that elicits diverse physiological effect on most types of cells and tissues.
Similarity: Belongs to the G-protein coupled receptor 1 family. {ECO:0000255 PROSITE-ProRule:PRU00521}.
Subcellular Location: Cell membrane; Multi-pass membrane protein.
Tissue Specificity: Most abundant in heart and lung; low, but clearly observed in kidney, liver and thymus; much lower but detectable in brain, testis, stomach and intestine. Not significantly detected in any of the sections of embryonic day (E) 14-18, except in embryonic brain. {ECO:0000269 PubMed:9931453}.
Reactome pathways: G alpha (i) signalling events; Lysosphingolipid and LPA receptors
GO function: sphingosine-1-phosphate receptor activity (IEA)
GO process: negative regulation of excitatory postsynaptic membrane potential (IMP)
GO component: integral component of membrane (IEA); plasma membrane (IEA)
Domains: EDG-5 sphingosine 1-phosphate receptor; G protein-coupled receptor, rhodopsin-like; GPCR, rhodopsin-like, 7TM; Sphingosine 1-phosphate receptor